dibefurin
organism not stated, Comparative Toxicogenomics Database, MeSH C099199

Interactions in context:
- dibefurin results in decreased activity of [PPP3CA protein binds to PPP3R1 protein] (PMID 19880376)
